Steroid hormone synthesis pathways in the adrenal gland and testis
Steroid hormone synthetic pathways in prostate cancer. Elahe A. Mostaghel. Transl Androl Urol. 2013 Sep;2(3):212-227. PMC4219921, F1

Steroid hormone synthesis pathways in the adrenal gland and testis. A. Steroid synthesis in the adrenal gland occurs in three zones, each with a specific complement of enzymes. The zona glomerulosa contains the enzymes necessary to produce aldosterone. The zona fasciculata and reticularis additionally express CYP17A. The hydroxylase activity of CYP17A is active in the zona fasiculata resulting in the production of cortiso. Due to tissue-specific expression of the cytochrome b5 coregulator, the lyase activity of CYP17A is only present in the zona reticularis and drives efficient production of DHEA which is then sulfated to DHEA-S. 17α-OH progesterone is a poor substrate for CYP17A lyase (dotted arrow) and thus androstenedione is formed at lower levels. The zona fasciculate and zona reticularis are sensitive to the ACTH feedback stimulation that occurs when cortisol production is suppressed by inhibition of CYP17A. Agents specifically targeting the lyase but not hydroxylase activity of CYP17A would not inhibit cortisol synthesis and are anticipated to induce less ACTH feedback stimulation; B. Testicular androgen synthesis follows a similar pathway to DHEA formation as that in the zona reticularis. Due to the absence of SULT2A1, and the presence of HSD3B2 and HSD17B3, DHEA is efficiently converted to testosterone.

Possible Homo sapiens genes, matched automatically to the figure's text: STAR, CYP11A1, STS, CYP17A1, MT-CYB, HSD3B2, CYP11B1, CYP11B2
